Reaction: (S)-4-hydroxymandelate + CO2 = 3-(4-hydroxyphenyl)pyruvate + O2
Mass and charge balanced.
Compounds:
- (S)-4-hydroxymandelate (MNXM1301; chebi:17210), C8H7O4, charge -1, SMILES O=C([O-])[C@@H](O)C1=CC=C(O)C=C1
- CO2 (MNXM13; chebi:16526), CO2, charge 0, SMILES O=C=O
- 3-(4-hydroxyphenyl)pyruvate (MNXM153; chebi:36242), C9H7O4, charge -1, SMILES O=C([O-])C(=O)CC1=CC=C(O)C=C1
- O2 (MNXM735438; chebi:15379), O2, charge 0, SMILES O=O

The same reaction in each source database:
- KEGG: 3-(4-Hydroxyphenyl)pyruvate + Oxygen <=> (S)-4-Hydroxymandelate + CO2
- Rhea: 3-(4-hydroxyphenyl)pyruvate + O2 = (S)-4-hydroxymandelate + CO2
- ModelSEED: O2 + p-hydroxyphenylpyruvate = CO2 + (S)-4-Hydroxymandelate

Names: 4-hydroxyphenylpyruvate:oxygen oxidoreductase (decarboxylating); R06632; 4-hydroxymandelate synthase
EC numbers: 1.13.11.46 (4-hydroxymandelate synthase)
Source identifiers: KEGG R06632, Rhea 21376, ModelSEED rxn11674
MetaNetX MNXR110410
